Type: protein
Organism: Homo sapiens

Targets:
[this protein] up-regulates the activity of EIF2S1 as a guanine nucleotide exchange factor. PMID 15054402
[this protein] up-regulates the activity of EIF2S2 as a guanine nucleotide exchange factor. PMID 15054402
[this protein] up-regulates the activity of EIF2S3 as a guanine nucleotide exchange factor. PMID 15054402
[this protein] up-regulates the activity of Ternary_GTP_eIF2_tRNA_complex (complex) as a guanine nucleotide exchange factor. PMID 15054402

Regulator: EIF2B4
Identifier: Q9UI10
Protein name: Translation initiation factor eIF2B subunit delta